Automatic matches of the figure's words to Homo sapiens gene names (unchecked): CD28, PLCG1, RASGRP1, BCL10, TSC1, MALT1, RAF1, EIF4E

Caption: Signaling pathways triggered by TCR and CD28 engagement. When the TCR engages a cognate peptide-MHC complex in the presence of appropriate co-stimulatory signals, this activates TCR proximal tyrosine kinases (PTKs) and results in the recruitment of a number of adaptor molecules. Eventually, the activation of PLCγ1 enables it to hydrolyze membrane PIP2 to form second messengers IP3 and DAG. IP3 activates the calcineurin-NFAT pathway, while DAG activates the Ras-ERK-AP1 and NF-κB pathways. DGKs dampen DAG-mediated signals by converting DAG to PA. CD28 engagement plays an important role in the activation of PKCθ and the PI3K-Akt-mTOR axis. Recent work (indicated by thick arrows) has shown that TCR signaling can also directly activate mTOR complexes via the Ras-ERK pathway, and that such activation is negatively regulated by DGK activity. ERK can also activate Mnk1/2 kinases that phosphorylate eIF4E to promote translation. PA is produced in T cells by the action of both DGKs and PLDs (not shown in this figure). In other cell types, PA has been shown to activate Raf1 and mTORc1. Please refer to the text for more details about TCR-triggered signaling pathways and effector molecules that bind to DAG or PA.
Paper: Regulation of Lipid Signaling by Diacylglycerol Kinases during T Cell Development and Function. Sruti Krishna, et al. Front Immunol. 2013;4:178. PMC3701226, Figure 2
Pathway figure: Signaling pathways triggered by TCR and CD28 engagement
